Alanine biosynthesis III

Organism: Oryza sativa
Source: Plant Reactome R-OSA-1119319; GO: alanine biosynthetic process (GO:0006523)

Part of: Amino acid biosynthesis

alanine biosynthesis III
Cysteine desulfurase a pyridoxal phosphate–dependent enzyme catalyzes the removal of S from L-cysteine and drives this route of alanine biosynthesis. The resulting elemental sulfur is essential in assembly of Fe-S clusters/cofactors. During the reaction the sulfane S (S0) is bound to the active site of the enzyme as a persulfide (R-S-S0H) and is transferred in this form to the accepting scaffold protein.
In rice there are two cysteine desulfurases predicted by orthology to Arabidopsis thaliana in mitochondria and plastids
Developed by Gramene.org
Evidence (PubMed): 24498975

Steps (the source gives no order):

1. Conversion of L-Cys to L-Ala
Cysteine desulfurase transferes a sulfer group from free L-cysteine to a protein L-cysteine to form alanine and protein-S-sulfanylcysteine
Inputs: a protein L-cysteine + L-Cys
Outputs: L-Ala + a protein-S-sulfanylcysteine
Compartment: mitochondrial matrix
Enzyme or catalyst: Cysteine desulfurase (Os09g0338400), cysteine desulfurase activity (EC 2.8.1.7)
Where:
  L-Cys = L-cysteine zwitterion
  L-Ala = L-alanine zwitterion

2. protein L-cysteine+ free L-cysteine->protein-S-sulfanylcysteine+L-alanine plastidic
Cysteine desulfurase transferes a sulfer group from free L-cysteine to a protein L-cysteine to form alanine and protein-S-sulfanylcysteine
Inputs: a protein L-cysteine + L-Cys
Outputs: a protein-S-sulfanylcysteine + L-Ala
Compartment: plastid stroma
Enzyme or catalyst: Cysteine desulfurase (LOC_OS12G18900.1), cysteine desulfurase activity (EC 2.8.1.7)

Participating genes (2): LOC_OS12G18900.1, Os09g0338400